Acetyl-CoA biosynthesis in Haemophilus influenzae (strain PittGG)

Class: Metabolic intermediate biosynthesis

Sub-pathway: acetyl-CoA from acetate
Step 1 of 2: Acetate kinase, gene ackA (CGSHiGG_09740), UniProt A5UIW8, EC 2.7.2.1
  acetate + ATP = acetyl phosphate + ADP [RHEA:11352]
  Cofactors: Mg(2+), Mn(2+)
  Location: Cytoplasm
  Evidence for the pathway: by sequence model
